Pathway figure: Summary of the metabolic pathways in which the metabolites described in this paper are involved
Paper: A Systematic, Integrated Study on the Neuroprotective Effects of Hydroxysafflor Yellow A Revealed by 1H NMR-Based Metabonomics and the NF-κB Pathway. Yuanyan Liu, et al. Evid Based Complement Alternat Med. 2013;2013:147362. PMC3654365, Figure 5
Automatic matches of the figure's words to Homo sapiens gene names (unchecked): CIT, ACE, VIT

Caption: Summary of the metabolic pathways in which the metabolites described in this paper are involved. Red indicates metabolites with increased levels due to cerebral ischemia. Black indicates metabolites not found or not identified. Green indicates lowered metabolites due to cerebral ischemia. The pathways associated with energy metabolism, excitotoxicity, oxidative stress, and membrane disruption are labeled in red, blue, green, and yellow background, respectively.
